Pathway figure: Cancer with a reprogrammed metabolism
Paper: An integrative theory for cancer (Review). Guopei Luo, et al. Int J Mol Med. 2019 Feb;43(2):647-656. PMC6317675, F2
Automatic matches of the figure's words to Homo sapiens gene names (unchecked): LDHA, LDHC, LDHB

Caption: Cancer with a reprogrammed metabolism. The metabolism of cancer is reprogrammed to support its rapid growth, which strengthens the glycolysis, PPP, and HBP pathways but attenuates the TCA cycle and glucogenesis. PPP, pentose phosphate pathway; HBP, hexosamine biosynthetic pathway; TCA, tricarboxylic acid cycle; LDH, lactate dehydrogenase.
